MNXR180089: rxn886_v

Reaction: melibiose + beta-D-galactose = (2R,3R,4S,5S,6R)-6-[[(2S,3R,4S,5R,6R)-3,4,5-Trihydroxy-6-[[(2S,3R,4S,5R,6R)-3,4,5-trihydroxy-6-(hydroxymethyl)oxan-2-yl]oxymethyl]oxan-2-yl]oxymethyl]oxane-2,3,4,5-tetrol + H2O
Mass and charge balanced.
Compounds:
- melibiose (MNXM1103965; chebi:28053), C12H22O11, charge 0, SMILES OC[C@H]1O[C@H](OC[C@H]2OC(O)[C@H](O)[C@@H](O)[C@@H]2O)[C@H](O)[C@@H](O)[C@H]1O
- beta-D-galactose (MNXM112; chebi:27667), C6H12O6, charge 0, SMILES OC[C@H]1O[C@@H](O)[C@H](O)[C@@H](O)[C@H]1O
- (2R,3R,4S,5S,6R)-6-[[(2S,3R,4S,5R,6R)-3,4,5-Trihydroxy-6-[[(2S,3R,4S,5R,6R)-3,4,5-trihydroxy-6-(hydroxymethyl)oxan-2-yl]oxymethyl]oxan-2-yl]oxymethyl]oxane-2,3,4,5-tetrol (MNXM41030; chebi:155215), C18H32O16, charge 0, SMILES OC[C@H]1O[C@H](OC[C@H]2O[C@H](OC[C@H]3O[C@@H](O)[C@H](O)[C@@H](O)[C@@H]3O)[C@H](O)[C@@H](O)[C@H]2O)[C@H](O)[C@@H](O)[C@H]1O
- H2O (WATER; mnx:WATER), H2O, charge 0, SMILES [H]O[H]
EC numbers: 3.2.1.22 (alpha-galactosidase)

The same reaction in each source database:
- ModelSEED rxn32051 (rxn886_v): H2O + Manninotriose = beta D-Galactose + Melibiose
